MNXR155928: Isotbsinol 13R c Demand reaction

Reaction: (13R)-edaxadiene (MNXM1093253) [side 1] = (13R)-edaxadiene (MNXM1093253) [side 2]
Mass and charge balanced. Transport between compartments.

The same reaction in each source database:
- BiGG DM_isotbsinol_13R_c (Isotbsinol 13R c Demand reaction): (13R)-edaxadiene [model boundary] = (13R)-edaxadiene [cytosol]
